Relations of Homo sapiens ATPAF1 in Comparative Toxicogenomics Database, through Pathway Commons
This database curates links between chemicals and genes. Its gene-to-gene pairs are inferred by rule, often only because both genes are linked to the same chemical, so the cited papers may not show a direct effect.

ATPAF1 has its state changed by OGA.
ATPAF1 is affected by (+)-catechin [PMID 24763279]; 2,2',4,4'-Tetrabromodiphenyl ether [PMID 19095052]; 2,3,7,8-tetrachlorodibenzodioxine [PMID 21632981]; 2-methylcholine [PMID 21179406]; Arsenic [PMID 25304211]; acrolein [PMID 32699268, 32845096]; aflatoxin B1 [PMID 27153756]; alpha-pinene [PMID 32699268]; aristolochic acid A [PMID 33212167]; atrazine [PMID 22378314]; bisphenol A [PMID 21786754, 25181051, 30903817, 33670352]; butan-1-ol [PMID 29432896]; cadmium atom [PMID 35301059]; cyclosporin A [PMID 20106945, 25562108]; dicrotophos [PMID 28302478]; doxorubicin [PMID 29803840]; enzyme inhibitor [PMID 23301498]; folic acid [PMID 21867686]; formaldehyde [PMID 23649840]; gold molecular entity [PMID 34973136]; methyl methanesulfonate [PMID 23649840]; methylmercury chloride [PMID 20864626, 28001369]; ochratoxin A [PMID 30559759]; ozone [PMID 32699268, 32845096]; sodium arsenite [PMID 29319823].
ATPAF1 is affected by sunitinib [PMID 31533062]; urethane [PMID 28818685]; valproic acid [PMID 23179753, 25979313, 37505509]; volatile organic compound [PMID 32699268]; zearalenone [PMID 19371625].